Organism: Homo sapiens
Source: CORUM
Cell line: HEK293T cells
Purification: coimmunoprecipitation
Reference: PMID 18568018

Subunits (3):
- SMAD2 (SMAD family member 2): Mothers against decapentaplegic homolog 2
- SMAD4 (SMAD family member 4): Mothers against decapentaplegic homolog 4
- WWTR1 (WW domain containing transcription regulator 1): WW domain-containing transcription regulator protein 1

Complex: SMAD2-SMAD4-WWTR1 complex
Synonyms: SMAD2-SMAD4-TAZ complex
Functions: DNA-templated transcription
